acid--CoA ligase (GDP-forming)
Rhea reaction RHEA:10968

Enzyme classification: EC 6.2.1.10, acid--CoA ligase (GDP-forming)
Equation: a carboxylate + GTP + CoA = an acyl-CoA + GDP + phosphate
Left side:
- a carboxylate [carboxylic acid anion]: CHEBI:29067; formula CO2R, charge -1; SMILES [1*]C(=O)[O-]
- GTP [GTP(4−)]: CHEBI:37565; formula C10H12N5O14P3, charge -4; SMILES Nc1nc2c(ncn2[C@@H]2O[C@H](COP(=O)([O-])OP(=O)([O-])OP(=O)([O-])[O-])[C@@H](O)[C@H]2O)c(=O)[nH]1
- CoA [coenzyme A(4−)]: CHEBI:57287; formula C21H32N7O16P3S, charge -4; SMILES CC(C)(COP(=O)([O-])OP(=O)([O-])OC[C@H]1O[C@@H](n2cnc3c(N)ncnc32)[C@H](O)[C@@H]1OP(=O)([O-])[O-])[C@@H](O)C(=O)NCCC(=O)NCCS
Right side:
- an acyl-CoA [acyl-CoA(4−)]: CHEBI:58342; formula C22H31N7O17P3SR, charge -4; SMILES [1*]C(=O)SCCNC(=O)CCNC(=O)[C@H](O)C(C)(C)COP(=O)([O-])OP(=O)([O-])OC[C@H]1O[C@@H](n2cnc3c(N)ncnc32)[C@H](O)[C@@H]1OP(=O)([O-])[O-]
- GDP [GDP(3−)]: CHEBI:58189; formula C10H12N5O11P2, charge -3; SMILES Nc1nc2c(ncn2[C@@H]2O[C@H](COP(=O)([O-])OP(=O)([O-])[O-])[C@@H](O)[C@H]2O)c(=O)[nH]1
- phosphate [hydrogenphosphate]: CHEBI:43474; formula HO4P, charge -2; SMILES O=P([O-])([O-])O
Reaction SMILES (left to right): [1*]C(=O)[O-].NC1=NC2=C(N=CN2[C@@H]2O[C@H](COP(=O)([O-])OP(=O)([O-])OP(=O)([O-])[O-])[C@@H](O)[C@H]2O)C(=O)N1.CC(C)(COP(=O)([O-])OP(=O)([O-])OC[C@H]1O[C@@H](N2C=NC3=C2N=CN=C3N)[C@H](O)[C@@H]1OP(=O)([O-])[O-])[C@@H](O)C(=O)NCCC(=O)NCCS>>[1*]C(=O)SCCNC(=O)CCNC(=O)[C@H](O)C(C)(C)COP(=O)([O-])OP(=O)([O-])OC[C@H]1O[C@@H](N2C=NC3=C2N=CN=C3N)[C@H](O)[C@@H]1OP(=O)([O-])[O-].NC1=NC2=C(N=CN2[C@@H]2O[C@H](COP(=O)([O-])OP(=O)([O-])[O-])[C@@H](O)[C@H]2O)C(=O)N1.O=P([O-])([O-])O
Status: approved, chemically balanced.
Gene Ontology function: GO:0047612 acid-CoA ligase (GDP-forming) activity
Cross-references: MetaCyc ACID--COA-LIGASE-GDP-FORMING-RXN; KEGG R00394
General form of 1 reaction(s):
- GTP + succinate + CoA = succinyl-CoA + GDP + phosphate (RHEA:22120)

Literature: PMID:14213337
